Peptidoglycan recycling in Haemophilus ducreyi (strain 35000HP / ATCC 700724)

Class: Cell wall biogenesis

Member: Beta-hexosaminidase, gene nagZ (HD_0542), UniProt Q7VNI8, EC 3.2.1.52
  Hydrolysis of terminal non-reducing N-acetyl-D-hexosamine residues in N-acetyl-beta-D-hexosaminides.
  Location: Cytoplasm
  Evidence for the pathway: by sequence model
